Pathway figure: Sulfo-EMP/EMP2 and Sulfo-ED pathways
Paper: Advances in microbial sulfoquinovose catabolism. Yiwei Chen, et al. Front Microbiol. 2026 Jan 27;17(NA). PMC12890257, F3
Automatic matches of the figure's words to Homo sapiens gene names (unchecked): EMP2, DHPS, SF, SLA

Caption: The Sulfo-EMP/EMP2 and Sulfo-ED pathways. (A) The sulfo-EMP and sulfo-EMP2 pathways have the same catabolic route but using two different sets of enzymes. Sulfo-EMP was identified in Escherichia coli, Arthrobacter spp., and related Actinobacteria. Sulfo-EMP2 was identified in Bacillus urumqiensis and Megamonas rupellensis. (B) The sulfo-ED pathway is catalyzed by enzymes that share significant homologies with those of the ED glycolytic pathway. It was identified in Pseudomonas putida SQ1 and Rhizobium leguminosarum SRDI565. SF, sulfofructose; SFP, sulfofructose-1-phosphate; DHAP, dihydroxyacetone phosphate; SLA, sulfolactaldehyde; DHPS, dihydroxypropane sulfonate; SL, sulfolactate; SGL, 6-deoxy-6-sulfogluconolactone; SG, sulfogluconate; KDSG, 2-keto-3-deoxysulfogluconate
